Organism: Homo sapiens
Source: CORUM
Purification: coimmunoprecipitation
Reference: PMID 15558034

Subunits (2):
- POLR1B (RNA polymerase I subunit B): DNA-directed RNA polymerase I subunit RPA2
- RRN3 (RNA polymerase I transcription factor RRN3): RNA polymerase I-specific transcription initiation factor RRN3

Complex: POLR1B-RRN3 complex
Functions: rRNA transcription
